Coenzyme A biosynthesis in Thermosipho africanus (strain TCF52B)

Class: Cofactor biosynthesis

Sub-pathway: CoA from (R)-pantothenate
Step 1 of 5: Type III pantothenate kinase, gene coaX (THA_1512), UniProt B7ID76, EC 2.7.1.33
  (R)-pantothenate + ATP = (R)-4'-phosphopantothenate + ADP + H(+) [RHEA:16373]
  Cofactors: NH4(+), K(+)
  Location: Cytoplasm
  Evidence for the pathway: by sequence model
